HIF pathway under normoxia and hypoxia
Molecular pathways in cardiovascular disease under hypoxia: Mechanisms, biomarkers, and therapeutic targets. Izzatullo Abdullaev, et al. J Biomed Res. 2025 May;39(3). PMC12239985, F2

Overview of the HIF pathway under normoxia and hypoxia.Under normal oxygen levels, HIF-α is hydroxylated by prolyl hydroxylase (PHD), leading to its degradation via the von Hippel-Lindau protein-ubiquitin-proteasome pathway. During hypoxia, PHD activity is inhibited, allowing HIF-α to accumulate, enter the nucleus, dimerize with HIF-1β, and activate target genes involved in adaptation to low oxygen. Abbreviations: HIF-1α, hypoxia-inducible factor 1-alpha; HREs, hypoxia-responsive elements; ECF, extracellular fluid; ICF, intracellular fluid

Text mining of the figure suggests these Homo sapiens genes: PDC, HIF1A, SETD2, ARNT, BCL2, DNMT3B
